# MetJ-S-adenosylmethionine DNA-binding transcriptional repressor (Met repressor, metJ, UniProt P0A8U6)

Organism: Escherichia coli K-12
Cofactors: 2 S-Adenosylmethionine
Copies in the complex: 2

## Reactions it takes part in
2 metJ + 2 S-Adenosylmethionine => MetJ-S-adenosylmethionine DNA-binding transcriptional repressor

## Function
This regulatory protein, when combined with SAM (S-adenosylmethionine) represses the expression of the methionine regulon and of enzymes involved in SAM synthesis. It is also autoregulated.